Caption: PMs activate the aryl hydrocarbon receptor (AhR)/Nox2/p47phoxpathway, which increases generation of reactive oxygen species (ROS), and in turn activates two separate signaling cascades; one involving ERK/p38-dependent activation of NF-κB and another involving JNK-dependent activation of activator protein 1 (AP-1) transcription factors in HaCaT cells. Impairment of skin barrier function by down-regulation of filaggrin via COX2/PGE2 expression in HaCaT cells.
Paper: Urban particulate matter down-regulates filaggrin via COX2 expression/PGE2 production leading to skin barrier dysfunction. Chiang-Wen Lee, et al. Sci Rep. 2016;6:27995. PMC4911555, Figure 8
Pathway figure: Urban particulate matter down-regulates filaggrin via COX2 expression/PGE2 production leading to skin barrier dysfunction
